Curated chemical-gene interactions, Comparative Toxicogenomics Database
Organism: Rattus norvegicus

The compound results in decreased phosphorylation of protein:
- Cdkn1b (PMID 26953159)

The compound results in decreased activity of protein:
- Maoa (PMID 24373881)

Effects on cell and tissue processes:
- the compound results in increased cell population proliferation, in Pancreas, Cell Line, Tumor (PMID 25751815)

Compound: Harmine (MeSH D006247)
